THBD: innate immunity interactions
Curated in InnateDB. Organism: Homo sapiens.

- ELAVL1 interacts with THBD (transcriptional regulation; THBD rna). coimmunoprecipitation, epithelial cell of lung, lung adenocarcinoma cell line, PMID 18579691